Organism: Danio rerio

Ligands in cell-cell communication lists:
cthrc1a: listed by ConnectomeDB2025; inferred from the human pair; PMID 18606138
gdf5: listed by ConnectomeDB2025; inferred from the human pair; PMID 15569154
wnt1 (Protein Wnt-1): listed by ConnectomeDB2025; inferred from the human pair; PMID 15388793
wnt11f2: listed by ConnectomeDB2025; inferred from the human pair; PMID 34911552
wnt2bb: listed by ConnectomeDB2025; inferred from the human pair; PMID 39229119
wnt3: listed by ConnectomeDB2025; inferred from the human pair; PMID 15388793
wnt5a: listed by ConnectomeDB2025; inferred from the human pair; PMID 12839624, 16602827, 38780011, 39229119
wnt5b (Protein Wnt-5b): listed by ConnectomeDB2025; PMID 38123680
wnt8a (Protein Wnt-8a): listed by ConnectomeDB2025; inferred from the human pair; PMID 30060804

Receptor: ror2